A pathway in Rattus norvegicus.

How the pathway is wired (the order is not curated; it follows the arrows of the diagram):
1. Txnrd2 -> Thioredoxin
2. Thioredoxin -> Lipoic acid
3. Thioredoxin -> Uric acid
4. Thioredoxin -> Ascorbic acid
5. Thioredoxin -> a Tocopherol
6. Lipoic acid -> ROS (dashed line; PMID 18409172)
7. Lipoic acid -> Sod1 (dashed line)
8. F2-Isoprostane -> iPF2-alpha
9. Sod1 -> H₂O₂
10. H₂O₂ -> Gpx2
11. Uric acid -> ROS (dashed line; PMID 18466421)
12. Uric acid -> Xanthine
13. Uric acid -> Sod1 (dashed line)
14. Uric acid -> Uric acid
15. Xanthine -> Xdh
16. Xdh -> Hypoxanthine
17. Hypoxanthine -> Uric acid
18. Hypoxanthine -> Hypoxanthine
19. Ascorbic acid -> ROS (dashed line)
20. Ascorbic acid -> Sod1 (dashed line)
21. Ascorbic acid -> Ascorbic acid
22. a Tocopherol -> Sod1 (dashed line)
23. a Tocopherol -> Alox5 (PMID 16011463)
24. a Tocopherol -> COX1
25. a Tocopherol -> COX2
26. a Tocopherol -> a-tocopherol
27. Alox5 -> 5-HPETE
28. Alox5 -> Lipoxin A4
29. Alox5 -> Lipoxin B4
30. Leukotriene A4 -> Leukotriene B4
31. Leukotriene A4 -> Leukotriene C4
32. Leukotriene B4 -> Leukotriene B4
33. Leukotriene C4 -> Leukotriene D4
34. Leukotriene C4 -> Leukotriene C4
35. Leukotriene D4 -> LeukotrieneE4
36. Leukotriene D4 -> Leukotriene D4
37. LeukotrieneE4 -> Leukotriene F4
38. LeukotrieneE4 -> LeukotrieneE4
39. Lipoxin A4 -> Lipoxin A4
40. COX1 -> PGG2
41. COX1 -> PGE3
42. PGG2 -> Endoperoxidase
43. Endoperoxidase -> PGH2
44. Endoperoxidase -> PGG3
45. PGH2 -> Ptges
46. PGH2 -> THAS
47. PGH2 -> Ptgds
48. PGH2 -> Ptgis
49. PGH2 -> PGFS
50. Ptges -> PGH3
51. Ptges -> PGE2
52. PGE2 -> PGE2
53. THAS -> Thromboxane B2
54. Ptgds -> PGD2
55. PGD2 -> PGD2
56. Ptgis -> PGI2
57. PGI2 -> PGI2
58. PGFS -> PGF2a
59. PGF2a -> PGF2a
60. PGG3 -> Ptges
61. PGE3 -> Endoperoxidase
62. COX2 -> PGG2
63. COX2 -> PGE3
64. Selenium -> TRXR 3
65. Selenium -> Sepx1 (Msrb1)
66. Selenium -> Sepw1 (Selenow)
67. Selenium -> Selk (Selenok)
68. Selenium -> Gpx1 (PMID 18598592)
69. Selenium -> Alox5
70. Selenium -> Selenium
71. Sepw1 (Selenow) -> Glutathione
72. Glutathione -> ROS
73. Glutathione -> Gpx1
74. Glutathione -> Glutathione
75. Selk (Selenok) -> ROS (dashed line; PMID 16962588)
76. Manganese -> Sod1
77. Zinc -> Sepx1 (Msrb1)
78. Zinc -> Sod1
79. Zinc -> Zinc
80. Gpx3 -> Glutathione disulfide
81. Gpx3 -> H₂O
82. Glutathione disulfide -> Gsr
83. Gsr binds NADPH
84. Gsr -> Glutathione
85. NADPH -> NADPH
86. Copper -> Sod1
87. Copper -> Copper
88. Riboflavin <-> FMN1
89. FMN1 <-> FAD
90. FMN1 -> PNPO
91. FAD -> Xdh
92. FAD -> Gsr
93. FAD -> Kmo
94. FAD -> Mthfr
95. Kmo -> Tryptophan
96. Niacin -> NADPH
97. Niacin -> NADP
98. Niacin -> 1-Methylnicotinamide
99. NADP -> Gsr
100. NADP -> NADP
101. 1-Methylnicotinamide -> 1-methylnicotinamide
102. Mthfr -> FOLIC ACID
103. FOLIC ACID -> L-Glutamic acid
104. FOLIC ACID -> Ethanolamine
105. FOLIC ACID -> Heme
106. FOLIC ACID -> 5,10-METHYL-THF
107. FOLIC ACID -> FOLIC ACID
108. L-Glutamic acid -> Methylmalonic acid
109. L-Glutamic acid -> Calcium (dashed line)
110. L-Glutamic acid -> L-Glutamic acid
111. Methylmalonic acid -> Methylmalonic acid
112. Adipic acid -> Adipic acid
113. Calcium -> Transcobalamin
114. Calcium -> Calcium
115. Transcobalamin -> Vitamin B12 (PMID 6295699, 1184739)
116. Vitamin B12 -> Mtr (dashed line; PMID 11731805, 10444342)
117. Vitamin B12 -> Vitamin B12
118. Mtr -> L-Methionine (PMID 10448523, 8968737)
119. L-Methionine -> Glutathione
120. L-Methionine -> Cysteine
121. L-Methionine -> Betaine
122. L-Methionine -> Methionine
123. Cysteine -> Glutathione
124. Cysteine -> Cysteine
125. Betaine -> Choline
126. Betaine -> Mtr
127. Choline -> Carnitine
128. S-Adenosylmethionine -> S-Adenosylmethionine
129. Ethanolamine -> Choline
130. Ethanolamine -> Ethanolamine
131. Heme -> Cat
132. Heme -> COX1
133. Heme -> COX2
134. Heme -> THAS
135. Heme -> Ptgds
136. Heme -> Ptgis
137. Cat -> O₂
138. Cat -> H₂O
139. 5,10-METHYL-THF -> Homocysteine (dashed line; PMID 16047261)
140. 5,10-METHYL-THF -> 5,10-METHYL-THF
141. Homocysteine -> ROS
142. Homocysteine -> Cbs
143. Homocysteine -> Mtr
144. Homocysteine -> Homocysteine
145. Cbs -> Cystathione
146. 2-Ketobutyric acid -> 2-Ketobutyric acid
147. PNPO -> Pyridoxal-5'-phosphate
148. Pyridoxal-5'-phosphate binds Cbs
149. Pyridoxal-5'-phosphate -> Pyridoxal-5'-phosphate
150. S-Adenosylhomocysteine <-> S-Adenosylmethionine
151. S-Adenosylhomocysteine -> Cbs (PMID 10448523)
152. S-Adenosylhomocysteine -> S-Adenosylhomocysteine
153. ALA (n-3) -> Fads2
154. ALA (n-3) -> ALA (n-3)
155. Iron -> Heme
156. Iron -> Iron
157. d5 desaturase -> EPA (n-3)
158. d5 desaturase -> AA (n-6)
159. EPA (n-3) -> COX1
160. EPA (n-3) -> COX2
161. EPA (n-3) -> d4 desaturase
162. EPA (n-3) -> EPA (n-3)
163. d4 desaturase -> C22:5 (n-6)
164. d4 desaturase -> DHA (n-3)
165. C22:5 (n-6) -> C22:5 (n-6)
166. DHA (n-3) -> DHA (n-3)
167. AA (n-6) -> COX1
168. AA (n-6) -> 15-HETE
169. AA (n-6) -> COX2
170. AA (n-6) -> d4 desaturase
171. AA (n-6) -> AA (n-6)
172. 15-HETE -> Alox5
173. 15-HETE -> 15-HETE
174. LA (n-6) -> Fads2
175. LA (n-6) -> AA (n-6)
176. LA (n-6) -> LA (n-6)
177. Glycine -> Glycine
178. Serine -> Cbs
179. Serine -> Serine
180. Cobalamin -> Mtr
181. Cobalamin -> Transcobalamin
182. Cobalamin -> Cobalamin
183. Thromboxane A2 -> Thromboxane B2
184. Thromboxane A2 -> Tromboxane A2

Also drawn, without a connecting line: Txnrd1; B; Gpx4; Gpx6; T (Tbxt); IE; TT; CN

Members (29): Ptges, Ptgis, Gpx6, Sod1, Fads2, Cbs, Txnrd2, Cat, Mthfr, Kmo, Gpx2, FMN1, Ptgds, Selenok, Selenow, Gpx3, Mtr, Alox5, COX1, Msrb1, Gsr, Thioredoxin, Xdh, Txnrd1, Pnpo, Gpx1, COX2, Tbxt, Gpx4

Compounds: Zinc, Vitamin B12, L-Glutamic acid, PGI2, Lipoic acid, Homocysteine, Cobalamin, DHA (n-3), Uric acid, Glycine, Tryptophan, Leukotriene B4, LeukotrieneE4, a-tocopherol, Pyridoxal-5'-phosphate, S-Adenosylhomocysteine, PGG2, Nicotinamide, Glutathione, Copper, 15-HETE, Lipoxin A4, Adipic acid, S-Adenosylmethionine, Calcium, Leukotriene C4, Manganese, LA (n-6), Choline, Methionine sulfoxide, Ascorbic acid, PGH3, L-Methionine, Methylmalonic acid, Thromboxane A2, PGG3, C22:5 (n-6), Methionine, Leukotriene A4, NADPH, Iron, FAD, Thromboxane B2, Leukotriene D4, Cysteine, Carnitine, Selenium, AA (n-6), 5-HPETE, Riboflavin, Betaine, NADP, Tromboxane A2, O₂, Leukotriene F4, F2-Isoprostane, 1-methylnicotinamide, H₂O, 5,10-METHYL-THF, Ethanolamine, PGE3, ALA (n-3), FOLIC ACID, Heme, iPF2-alpha, Serine, PGF2a, PGE2, Xanthine, a Tocopherol, EPA (n-3), 1-Methylnicotinamide, 2-Ketobutyric acid, H₂O₂, Hypoxanthine, Lipoxin B4, PGD2, Niacin, PGH2, Cystathione, ROS, Glutathione disulfide

This is the pathway: Folic acid network
Organism: Rattus norvegicus. WikiPathways WP1311.
This pathway was inferred from Homo sapiens pathway WP176(r30153)] with a 58% conversion rate.
Classified as: folate metabolic pathway

The folic acid-centred micronutrient biological network. The most relevant biochemical processes related to folic acid in the context of metabolism, oxidation and inflammation are represented. Also, the compartmental separation (intracellular vs. plasma) is presented, identifying the folic acid centred plasma metabolome.

Diagram labels: Interconversion; INTRACELULAR; PLASMA; Binding; INORGANIC ION; Transformation; METABOLITE; Influence on expression; Generic enzyme; Transport; Competition; Main functions
Literature for components:
- Leukotriene F4: PMID 6300970
- F2-Isoprostane: PMID 8534261
- ROS: PMID 14726604, 8846925
References:
- Wilson A, Platt R, Wu Q, Leclerc D, Christensen B, Yang H, Gravel RA, Rozen R (1999) A common variant in methionine synthase reductase combined with low cobalamin (vitamin B12) increases risk for spina bifida. Molecular genetics and metabolism. PMID 10444342
- Singh U et al. (2005) Vitamin E, oxidative stress, and inflammation. Annu Rev Nutr.. PMID 16011463
- Lu C et al. (2006) Identification and characterization of selenoprotein K: an antioxidant in cardiomyocytes. FEBS Lett.. PMID 16962588
- Petersen Shay K et al. (2008) Is alpha-lipoic acid a scavenger of reactive oxygen species in vivo? Evidence for its initiation of stress signaling pathways that promote endogenous antioxidant capacity. IUBMB Life.. PMID 18409172
- Leclerc D et al. (1996) Human methionine synthase: cDNA cloning and identification of mutations in patients of the cblG complementation group of folate/cobalamin disorders. Hum Mol Genet.. PMID 8968737
- Vladimir Kery et al. (1999) Binding of Pyridoxal 5'-Phosphate to the Heme Protein Human Cystathionine β-Synthase Biochemistry 38(9). DOI 10.1021/bi981808n
- Ben van Ommen et al. (2008) A network biology model of micronutrient related health Br J Nutr. PMID 18598592
- Longhi RC et al. (1977) Cystathionine beta-synthase deficiency: a qualitative abnormality of the deficient enzyme modified by vitamin B6 therapy. Pediatr Res.. PMID 840498
- Hall CA (1975) Transcobalamins I and II as natural transport proteins of vitamin B12. The Journal of clinical investigation. PMID 1184739
- Selhub J. (1999) Homocysteine metabolism. Annu Rev Nutr.. PMID 10448523
- http://lpi.oregonstate.edu/infocenter/vitamins/fa/ Folic acid Linus Pauling Institute.
- Kryukov GV et al. (2002) Selenoprotein R is a zinc-containing stereo-specific methionine sulfoxide reductase. Proc Natl Acad Sci U S A.. PMID 11929995
- Basu S. (2004) Isoprostanes: novel bioactive products of lipid peroxidation. Free Radic Res.. PMID 15104204
- Denis D et al. (1982) Synthesis and biological activities of leukotriene F4 and leukotriene F4 sulfone Prostaglandins.. PMID 6300970
- Selhub J. (1999) Homocysteine metabolism. Annu Rev Nutr. PMID 10448523
- https://analysis.ingenuity.com/ Arachidonic Acid Metabolism Ingenuity sofware.
- George J et al. (2008) The role of urate and xanthine oxidase inhibitors in cardiovascular disease. Cardiovasc Ther.. PMID 18466421
- https://analysis.ingenuity.com/ Prostaglandin and Leukotriene Metabolism Ingenuity software.
- Proctor PH. (1996) Free radicals, uric acid, and human disease. Free Radic Biol Med.. PMID 8846925
- (1998) Food and Nutrition Board, Institute of Medicine. Vitamin B6. Dietary Reference Intakes: Thiamin, Riboflavin, Niacin, Vitamin B6, Vitamin B12, Pantothenic Acid, Biotin, and Choline. Washington D.C.: National Academies Press. ISBN 978-0-309-06411-8
- Guzik TJ et al. (2003) Nitric oxide and superoxide in inflammation and immune regulation. J Physiol Pharmacol.. PMID 14726604
- http://lpi.oregonstate.edu/infocenter/vitamins/vitaminB6/ Vitamin B 6 Linus Paulin institute.
- Fernandes-Costa F: Metz J. (1982) Vitamin B12 binders (transcobalamins) in serum. Crit Rev Clin Lab Sci.. PMID 6295699
- Fowler B. (2005) Homocysteine: overview of biochemistry, molecular biology, and role in disease processes. Semin Vasc Med. PMID 16047261
- Bandarian V et al. (2002) Domain alternation switches B(12)-dependent methionine synthase to the activation conformation. Nat Struct Biol.. PMID 11731805
- https://analysis.ingenuity.com/pa/ Prostaglandin and Leukotriene Metabolism Ingenuity software.
- Morrow JD et al. (1996) The isoprostanes. Current knowledge and directions for future research. Biochem Pharmacol.. PMID 8534261
- WikiPathways Selenoproteins http://www.wikipathways.org/index.php/Pathway:Homo_sapiens:Selenoproteins. WikiPathways WP28